A biochemical reaction

[Equation]
ATP + UDP <=> ADP + UTP

[Compounds]
- ATP (C00002, C10H16N5O13P3)
- ADP (C00008, C10H15N5O10P2)
- UDP (C00015, C9H14N2O12P2)
- UTP (C00075, C9H15N2O15P3)

[Substrate-product pairs]
- ATP / ADP (RC00002)
- UDP / UTP (RC00002)

[Pathways]
- Pyrimidine metabolism (map00240)
- Metabolic pathways (map01100)
- Nucleotide metabolism (map01232)
- Biosynthesis of cofactors (map01240)

[Modules]
- Pyrimidine ribonucleotide biosynthesis, UMP => UDP/UTP,CDP/CTP (M00052)

Name of this reaction: ATP:UDP phosphotransferase
KEGG reaction R00156

[Enzymes]
- nucleoside-diphosphate kinase (EC 2.7.4.6)

[Orthologs]
- nucleoside-diphosphate kinase (ndk, NME, K00940): human NME6, NME7, NME1, NME2, NME3, NME4, NME1-NME2, NME5; budding yeast YNK1; Arabidopsis NDPK1, NDPK3, AT4G23900, NDPK2; E. coli ndk
- adenylate/nucleoside-diphosphate kinase (AK9, K18533): human AK9

[Cross-references]
- RHEA: 25101
